A KEGG ortholog group

## Reactions catalysed
* Geranylgeranyl diphosphate + Isopentenyl diphosphate <=> all-trans-Pentaprenyl diphosphate + Diphosphate (R07475)

## Pathways
* Terpenoid backbone biosynthesis (map00900)
* Biosynthesis of secondary metabolites (map01110)

Name of this ortholog: geranylfarnesyl diphosphate synthase
KEGG ortholog K28131
Symbol: fgs
EC: 2.5.1.81
